Organism: Pseudomonas aeruginosa PAO1
Source: PAMDB

Proteins:
Molybdopterin-guanine dinucleotide biosynthesis protein A (mobA, PA3030)

Metabolites:
Hydrogen Ion; Guanosine triphosphate

Pathway: guanylyl molybdenum cofactor biosynthesis